mt-Cytb (MGI:MGI:102501)
GO-CAM causal activity model. Organism: Mus musculus.

Other statements:
- mt-Cytb (located in membrane (part of brain venous system)) [PMID 8030757]
- mt-Cytb (located in membrane (part of brain)) [PMID 8030757]
- mt-Cytb (located in mitochondrion) [PMID 18614015]